CLTCL1: innate immunity interactions
Curated in InnateDB. Organism: Homo sapiens.

- RNF2 (RING1B) physically associates with CLTCL1 (physical association). anti bait coimmunoprecipitation, epithelial cell, prostate gland, PMID 24457600